Propylamines
Cavia porcellus, Comparative Toxicogenomics Database, MeSH D011437

Interactions in context:
- Propylamines analog binds to and results in decreased activity of HRH2 protein (PMID 12729649)
